Target: NRXN3
Organism: Homo sapiens
Identifier: Q9HDB5
Protein name: Neurexin-3-beta

Regulation collected from pathway and interaction resources:
- NLGN1 (Neuroligin-1) activates NRXN3 [CellPhoneDB, CellTalkDB, Fantom5, HPMR, Ramilowski2015, SIGNOR, Wang, connectomeDB2020, iTALK; PMID 8576240, 18923512]
- NLGN2 (Neuroligin-2) activates NRXN3 [CellPhoneDB, CellTalkDB, Fantom5, HPMR, Ramilowski2015, SIGNOR, Wang, connectomeDB2020, iTALK; PMID 8576240, 18923512]
- NLGN3 (Neuroligin-3) activates NRXN3 [CellPhoneDB, CellTalkDB, Fantom5, HPMR, HPRD, Ramilowski2015, SIGNOR, Wang, connectomeDB2020, iTALK; PMID 8576240, 18923512]
- AFDN (Afadin) acts on NRXN3 [CellTalkDB, Cellinker, Fantom5, HPRD, Ramilowski2015, iTALK; PMID 9707552]
- CASK (Peripheral plasma membrane protein CASK) acts on NRXN3 [HPRD, PhosphoPoint; PMID 8786425]
- CAV3+DAG1+DMD+DTNA+DTNB+LAMA2+NOS1+SGCA+SGCB+SGCD+SGCG+SNTA1+SNTB1+SNTB2+SNTG1+SNTG2 complex activates NRXN3 [SIGNOR; PMID 11470830]
- FGFR4 (Fibroblast growth factor receptor 4) acts on NRXN3 [Cellinker; PMID 32589946]
- NLGN4X (Neuroligin-4, X-linked) activates NRXN3 [CellPhoneDB, SIGNOR; PMID 18923512]
- NLGN4Y (Neuroligin-4, Y-linked) activates NRXN3 [CellPhoneDB, SIGNOR; PMID 18923512]
- NXPH1 (Neurexophilin-1) activates NRXN3 [CellTalkDB, Fantom5, HPMR, Ramilowski2015, SIGNOR, Wang, connectomeDB2020, iTALK; PMID 9856994]
- NXPH3 (Neurexophilin-3) activates NRXN3 [CellTalkDB, Fantom5, HPMR, Ramilowski2015, Wang, connectomeDB2020, iTALK; PMID 9856994]
- TNFRSF11B (Tumor necrosis factor receptor superfamily member 11B) acts on NRXN3 [Cellinker; PMID 32589946]
- FOXA1 (Hepatocyte nuclear factor 3-alpha) regulates transcription of NRXN3 [PAZAR, ReMap, DoRothEA confidence B; PMID 21572391]
- FOXP3 (Forkhead box protein P3) regulates transcription of NRXN3 [HTRIdb; PMID 20554955]

Intercellular roles and location: adhesion, cell adhesion, cell surface, cell surface ligand, extracellular, intracellular, ligand, plasma membrane, plasma membrane transmembrane, receptor, transmembrane, transmembrane predicted